Relations of Homo sapiens D-Ribose 1-phosphate in INOH, through Pathway Commons
The pairs below are inferred automatically from reactions and complexes. Any citations are for those, not for the pair itself. Where INOH names a whole class, such as kinases, every member is listed, tested or not.

D-Ribose 1-phosphate is produced from Orthophosphate.